Pathway figure: Mechanism for oral tumor cell lysyl oxidase like-2 in cancer development: synergy with PDGF-AB
Paper: Mechanism for oral tumor cell lysyl oxidase like-2 in cancer development: synergy with PDGF-AB. Faranak Mahjour, et al. Oncogenesis. 2019 May;8(5):34. PMC6513832, F8

Caption: LOXL2 secreted by tumor cells (a) oxidizes lysine residues on PDGFRβ in proximal fibroblasts (b), in addition, to its classical role in collagen maturation (not shown). PDGF-AB secreted by tumor cells is consequently able to more efficiently stimulate PDGF signaling (c), resulting in increased ERK1/2 activation and cell proliferation (d). LOXL2 production by tumor cells is required for maintaining LOXL2 synthesis is a feed-forward pathway (e), whose mechanism remains to be determined
